# The Optineurin (OPTN) Family (TC 8.A.157)

Transporter Classification Database family. Class 8: Accessory Factors Involved in Transport; subclass 8.A: Auxiliary transport proteins. 5 transport systems.

8.A.157.1.1  Optineurin, OPTN, of 577 aas. See family description for details. OPTN ameliorates chondrocyte apoptosis in temporomandibular joint osteoarthritis by modulating ER-mitochondria Ca2+ transfer (Zhang et al. 2025). Temporomandibular joint osteoarthritis (TMJ OA) is a degenerative disease linked to disrupted chondrocyte activity and cartilage homeostasis (Zhang et al. 2025).
  Example: OPTN of Homo sapiens
  Protein: OPTN (Q96CV9) - Optineurin - Homo sapiens (Human) - Cytoplasm

8.A.157.1.2  Optineurin-like protein, OPTN-L, of 609 aa
  Example: OPTN-L of Penaeus vannamei
  Protein: XP_027238363.1 - optineurin-like - Penaeus vannamei

8.A.157.1.3  NF-kappa-B essential modulator isoform X3 of 610 aa
  Example: NF-κ-B modulator of Acanthopagrus latus
  Protein: XP_036959659.1 - NF-kappa-B essential modulator isoform X3 - Acanthopagrus latus

8.A.157.1.4  Uncharacterized protein of 557 aas.
  Example: UP of Anopheles gambiae
  Protein: XP_315963.4 - AGAP005933-PA - Anopheles gambiae str. PEST

8.A.157.2.1  Optineurin-like isoform X2, OPTN-L-X2, of 579 aas
  Example: OPTN-L-X2 of Hyalella azteca
  Protein: XP_018009461.1 - PREDICTED: optineurin-like isoform X2 - Hyalella azteca